EC 1.1.1.73: octanol dehydrogenase

Class: Oxidoreductases (EC 1.-.-.-) > Acting on the CH-OH group of donors (EC 1.1.-.-) > With NAD(+) or NADP(+) as acceptor (EC 1.1.1.-)
Reaction catalysed:
- octan-1-ol + NAD(+) = octanal + NADH + H(+)
Rhea reactions: octan-1-ol + NAD(+) = octanal + NADH + H(+) (RHEA:24620)
Comments:
- Acts, less rapidly, on other long-chain alcohols.
Cofactors recorded on its proteins: Zn(2+) (1)

Swiss-Prot proteins (1 in 1 organisms):
- Drosophila melanogaster (Fruit fly): Fdh (P46415)
